L-lysine biosynthesis via DAP pathway in Salmonella typhi

Class: Amino-acid biosynthesis

Sub-pathway: (S)-tetrahydrodipicolinate from L-aspartate
Step 2 of 4: Aspartate-semialdehyde dehydrogenase, gene asd (STY4271), UniProt P0A1F9, EC 1.2.1.11
  L-aspartate 4-semialdehyde + phosphate + NADP(+) = 4-phospho-L-aspartate + NADPH + H(+) [RHEA:24284]
  Function: Catalyzes the NADPH-dependent formation of L-aspartate-semialdehyde (L-ASA) by the reductive dephosphorylation of L-aspartyl-4-phosphate.
  Evidence for the pathway: by sequence model
Step 3 of 4: 4-hydroxy-tetrahydrodipicolinate synthase, gene dapA (STY2727), UniProt Q8Z4R8, EC 4.3.3.7
  L-aspartate 4-semialdehyde + pyruvate = (2S,4S)-4-hydroxy-2,3,4,5-tetrahydrodipicolinate + H2O + H(+) [RHEA:34171]
  Location: Cytoplasm
  Evidence for the pathway: by sequence model
Step 4 of 4: 4-hydroxy-tetrahydrodipicolinate reductase, gene dapB (STY0073), UniProt Q8Z9L9, EC 1.17.1.8
  (S)-2,3,4,5-tetrahydrodipicolinate + NAD(+) + H2O = (2S,4S)-4-hydroxy-2,3,4,5-tetrahydrodipicolinate + NADH + H(+) [RHEA:35323]
  (S)-2,3,4,5-tetrahydrodipicolinate + NADP(+) + H2O = (2S,4S)-4-hydroxy-2,3,4,5-tetrahydrodipicolinate + NADPH + H(+) [RHEA:35331]
  Location: Cytoplasm
  Evidence for the pathway: by sequence model

Sub-pathway: LL-2,6-diaminopimelate from (S)-tetrahydrodipicolinate (succinylase route)
Step 1 of 3: 2,3,4,5-tetrahydropyridine-2,6-dicarboxylate N-succinyltransferase, gene dapD (STY0236), UniProt Q8Z9A8, EC 2.3.1.117
  (S)-2,3,4,5-tetrahydrodipicolinate + succinyl-CoA + H2O = (S)-2-succinylamino-6-oxoheptanedioate + CoA [RHEA:17325]
  Location: Cytoplasm
  Evidence for the pathway: by sequence model
Step 2 of 3: Acetylornithine/succinyldiaminopimelate aminotransferase, gene argD (STY4328), UniProt Q8Z1Z3, EC 2.6.1.11, 2.6.1.17
  N(2)-acetyl-L-ornithine + 2-oxoglutarate = N-acetyl-L-glutamate 5-semialdehyde + L-glutamate [RHEA:18049]
  N-succinyl-(2S,6S)-2,6-diaminopimelate + 2-oxoglutarate = (S)-2-succinylamino-6-oxoheptanedioate + L-glutamate [RHEA:11960]
  Cofactors: pyridoxal 5'-phosphate
  Location: Cytoplasm
  Function: Involved in both the arginine and lysine biosynthetic pathways.
  Evidence for the pathway: by sequence model
Step 3 of 3: Succinyl-diaminopimelate desuccinylase, gene dapE (STY2721), UniProt Q8Z4S2, EC 3.5.1.18
  N-succinyl-(2S,6S)-2,6-diaminopimelate + H2O = (2S,6S)-2,6-diaminopimelate + succinate [RHEA:22608]
  Cofactors: Zn(2+), Co(2+)
  Evidence for the pathway: by sequence model

Sub-pathway: DL-2,6-diaminopimelate from LL-2,6-diaminopimelate
Step 1 of 1: Diaminopimelate epimerase, gene dapF (STY3612), UniProt P0A1F3, EC 5.1.1.7
  (2S,6S)-2,6-diaminopimelate = meso-2,6-diaminopimelate [RHEA:15393]
  Location: Cytoplasm
  Evidence for the pathway: by sequence model
